Pathway: phosphatidylinositol phosphate biosynthesis
Organism: Mycobacteroides abscessus (strain ATCC 19977 / DSM 44196 / CCUG 20993 / CIP 104536 / JCM 13569 / NCTC 13031 / TMC 1543 / L948) (Mycobacterium abscessus)

Class: Phospholipid metabolism

Member: Phosphatidylinositol phosphate synthase, gene MAB_2896c, UniProt B1MCK4, EC 2.7.8.-
  a CDP-1,2-diacyl-sn-glycerol + 1D-myo-inositol 3-phosphate = a 1,2-diacyl-sn-glycero-3-phospho-(1D-myo-inositol-3-phosphate) + CMP + H(+) [RHEA:60504] PMID:20798167
  1,2-di-(9Z-octadecenoyl)-sn-glycero-3-cytidine-5'-diphosphate + 1D-myo-inositol 3-phosphate = 1,2-di-(9Z-octadecenoyl)-sn-glycero-3-phospho-(1D-myo-inositol-3-phosphate) + CMP + H(+) [RHEA:61216] PMID:20798167
  Cofactors: Mg(2+)
  Location: Cell membrane; Multi-pass membrane protein
  Evidence for the pathway: experimental (PMID:20798167)
